Compound: beta-Carotene 5,6-epoxide
KEGG compound C08587
Also called: 5,6-Epoxy-beta,beta-carotene

[Properties]
  Formula: C40H56O
  Exact mass: 552.4331
  Mol weight: 552.87

[Classification]
  Lipids > PR  Prenol lipids > PR01 Isoprenoids > PR0107 C40 isoprenoids (tetraterpenes)
  Phytochemical compounds > Terpenoids > Carotenoids and apocarotenoids > Carotenoids

[Cross-references]
  CAS: 1923-89-3
  PubChem: 10780
  ChEBI: 27793
  LIPIDMAPS: LMPR01070267
  KNApSAcK: C00003767
  NIKKAJI: J146.766B
